CHD8 (chromodomain helicase DNA binding protein 8)
Signalling relations curated in SPIKE. Organism: Homo sapiens.

- Member of: CHD (family)
- Upstream: ATM regulates (effect not stated) CHD8 by phosphorylation
- Downstream: CHD8 inhibits (-) CTNNB1 by physical interaction [Kobayashi 2002, PMID 11744694] [Thompson 2008, PMID 18378692]
- Interacts with: ASH2L (IP) [PMID 20085832]; RBBP5 (IP) [PMID 20085832]; CREB1 (Y2H) [PMID 20936779]; CTNNB1 (IP) [PMID 18378692]; CTCF (Y2H) [PMID 17145710]; WDR5 (IP) [PMID 20085832]